Automatic matches of the figure's words to Homo sapiens gene names (unchecked): MDM2, SCO2, TP53, TP63, TP73, MUC1, MLYCD

Caption: RP–Mdm2–p53 pathway forms a crucial link between nutrient deprivation and cellular energy homeostasis. Nutrient deprivation induces lipolysis in adipocytes generating free fatty acids (FFAs), which enter the liver to serve as a direct energy source or as a precursor for ketone body formation. In normal mouse liver, nutrient depletion causes ribosomal stress by inhibiting rRNA biosynthesis, which in turn inhibits Mdm2 (indicated by the smaller letters) and activates p53 to induce MCD expression. MCD facilitates the transport of FFAs into the mitochondrial matrix through CPT1α to be oxidized to acetyl-CoA by β-oxidation. Acetyl-CoA is then oxidized via the TCA cycle to produce energy and “reducing equivalents” (NADH and FADH2), which are used for ATP synthesis by OXPHOS. p53 also induces the expression of SCO2, a crucial component of the electron transport chain, to promote OXPHOS. Together, the action of the RP–Mdm2–p53 pathway maintains liver lipid homeostasis during the fasting state. However, in Mdm2C305F mouse livers, ribosomal stress in the form of nutrient deprivation cannot activate p53 (grayed out), which results in the accumulation of FFAs in the liver and hepatosteatosis.
Paper: Ribosomal protein–Mdm2–p53 pathway coordinates nutrient stress with lipid metabolism by regulating MCD and promoting fatty acid oxidation. Yong Liu, et al. Proc Natl Acad Sci U S A. 2014 Jun 10;111(23):E2414-E2422. PMC4060669, F8
Pathway figure: RP–Mdm2–p53 pathway forms a crucial link between nutrient deprivation and cellular energy homeostasis
